Curated chemical-gene interactions, Comparative Toxicogenomics Database
Organism: Homo sapiens

Effects on cell and tissue processes:
- the compound results in increased response to oxidative stress, in HL-60 Cells (PMID 7900166)

Compound: 1,25-dihydroxy-23-oxavitamin D3 (MeSH C074473)
